cops5 (ZFIN:ZDB-GENE-040426-1686)
GO-CAM causal activity model. Organism: Danio rerio.

Annotated activities:
- cops5 acts causally upstream of or within vestibular receptor cell development [mutant phenotype: PMID 28928022]